Ligand: TEX101
Organism: Homo sapiens
Protein name: Testis-expressed protein 101

Receptors in cell-cell communication lists:
- SIGLEC8 (Sialic acid-binding Ig-like lectin 8): listed by NicheNet v2